iodide (Homo sapiens): relations recorded in Recon X
The pairs below are inferred automatically from reactions and complexes. Any citations are for those, not for the pair itself.

iodide is produced from 3-iodo-L-tyrosine [PMID 2997169, 16910871]; L-tyrosine [PMID 2997169, 3153466, 3475693]; iodine atom [PMID 2997169, 3153466, 3475693].
iodide is used to produce iodine atom [PMID 3153466, 3475693].
iodide reacts with hydrogen peroxide [PMID 67547, 1722671, 3153466, 3475693].